# References for The Phage T1 Holin (T1 Holin) Family (TC 1.E.37)

Catalao MJ., Gil F., Moniz-Pereira J., Sao-Jose C. and Pimentel M. (2013). Diversity in bacterial lysis systems: bacteriophages show the way. FEMS Microbiol Rev. 37(4):554-71.